Reaction: 6 a reduced ferredoxin [iron-sulfur] cluster + 5 H(+) + cholesterol + 3 O2 = 6 an oxidized ferredoxin [iron-sulfur] cluster + (25S)-3beta-hydroxy-5-cholestenoate + 4 H2O
Mass and charge balanced.
Compounds:
- a reduced ferredoxin [iron-sulfur] cluster (MNXM169; metacycM:Reduced-ferredoxins), Fe2S2*8, charge 1, SMILES [*][*][Fe+2]1([*][*])[S-2][Fe+3]([*][*])([*][*])[S-2]1
- H(+) (MNXM1; mnx:PROTON), H, charge 1, SMILES [H+]
- cholesterol (MNXM726122; chebi:16113), C27H46O, charge 0, SMILES CC(C)CCC[C@@H](C)[C@H]1CC[C@H]2[C@@H]3CC=C4C[C@@H](O)CC[C@]4(C)[C@H]3CC[C@]12C
- O2 (MNXM735438; chebi:15379), O2, charge 0, SMILES O=O
- an oxidized ferredoxin [iron-sulfur] cluster (MNXM178; metacycM:Oxidized-ferredoxins), Fe2S2*8, charge 2, SMILES [*][*][Fe+3]1([*][*])[S-2][Fe+3]([*][*])([*][*])[S-2]1
- (25S)-3beta-hydroxy-5-cholestenoate (MNXM725962; chebi:71567), C27H43O3, charge -1, SMILES C[C@H](CCC[C@H](C)C(=O)[O-])[C@H]1CC[C@H]2[C@@H]3CC=C4C[C@@H](O)CC[C@]4(C)[C@H]3CC[C@]12C
- H2O (WATER; mnx:WATER), H2O, charge 0, SMILES [H]O[H]

The same reaction in each source database:
- MetaCyc: cholesterol + 6 a reduced ferredoxin [iron-sulfur] cluster + 5 H+ + 3 dioxygen => (25S)-3beta-hydroxycholest-5-en-26-oate + 6 an oxidized ferredoxin [iron-sulfur] cluster + 4 H2O

Names: cholest-4-en-3-one 26-monooxygenase [(25S)-3-oxocholest-4-en-26-oate forming]
EC numbers: 1.14.15.29 (cholest-4-en-3-one 26-monooxygenase [(25S)-3-oxocholest-4-en-26-oate forming])
Source identifiers: MetaCyc RXN-12701
MetaNetX MNXR117704
